hsa-miR-4677-3p
Homo sapiens, miRTarBase

Content: experimentally tested microRNA to target interactions; genes are those of the organism named

Weak evidence from HITS-CLIP, PMID 19536157 (7):
- PAFAH2 (platelet activating factor acetylhydrolase 2)
- KCNMB1 (potassium calcium-activated channel subfamily M regulatory beta subunit 1)
- TFCP2L1 (transcription factor CP2 like 1)
- PPP1R26 (protein phosphatase 1 regulatory subunit 26)
- FSTL1 (follistatin like 1)
- FPGS (folylpolyglutamate synthase)
- SNRNP25 (small nuclear ribonucleoprotein U11/U12 subunit 25)

Weak evidence from HITS-CLIP, PMID 23313552 (4):
SNX19, IPO9, KLHL7, ZNHIT6

Weak evidence from HITS-CLIP, PMID 23824327 (16):
CXXC5, DAB2, DIP2C, EFTUD2, EIF4EBP1, FSD2, IL18RAP, KLLN, NCS1, PTPRF, RASGRP1, RPP38-DT, TRIM71, TTLL7, ZNF207, ZNF277

Weak evidence from HITS-CLIP, PMID 27418678 (2):
PPM1N, KBTBD7

Weak evidence from PAR-CLIP, PMID 20371350 (6):
- BIRC5 (baculoviral IAP repeat containing 5)
- DUSP3 (dual specificity phosphatase 3)
- ELOA (elongin A)
- LRRC58 (leucine rich repeat containing 58)
- RPS21 (ribosomal protein S21)
- SPINT2 (serine peptidase inhibitor, Kunitz type 2)

Weak evidence from PAR-CLIP, PMID 21572407 (4):
- HSP90AA1 (heat shock protein 90 alpha family class A member 1)
- RHOC (ras homolog family member C)
- CBX5 (chromobox 5)
- WIPI2 (WD repeat domain, phosphoinositide interacting 2)

Weak evidence from PAR-CLIP, PMID 22100165 (7):
BCL2L14, LRIT3, FNBP1, SDC3, THRB, PCP4L1, KLF12

Weak evidence from PAR-CLIP, PMID 23446348 (2):
- DVL3 (dishevelled segment polarity protein 3)
- MAP7D1 (MAP7 domain containing 1)

Weak evidence from PAR-CLIP, PMID 23592263 (12):
P3H1, TFAM, KLHDC8B, LOXL2, SEPTIN8, CYP1A1, PER1, KCTD21, EFHD2, GARIN3, APC2, GNB1L

Weak evidence from PAR-CLIP, PMID 24398324 (2):
CHRDL1 SUMO1

Weak evidence from PAR-CLIP, PMID 26701625 (7):
TPD52L2, ZMIZ2, CXCL8, RUSF1, MRPL44, TOMM40L, ASGR2

Weak evidence from PAR-CLIP, PMID 27292025 (4):
NUP155, SURF4, NR2F6, ERGIC1

Weak evidence from TRAP, PMID 24510096 (1):
MYC
